(4Z,15Z)-bilirubin IXalpha C8,C12-beta-D-bisglucuronoside + H2O = (4Z,15Z)-bilirubin IXalpha C8-beta-D-glucuronoside + D-glucuronate + H(+)
Rhea reaction RHEA:79243

Left side:
- (4Z,15Z)-bilirubin IXalpha C8,C12-beta-D-bisglucuronoside [(4Z,15Z)-bilirubin IXα C8,C12-β-D-bisglucuronoside(2−)]: CHEBI:229706; formula C45H50N4O18, charge -2; SMILES C=CC1=C(C)/C(=C/c2[nH]c(Cc3[nH]c(/C=C4\NC(=O)C(C)=C4C=C)c(C)c3CCC(=O)O[C@@H]3O[C@H](C(=O)[O-])[C@@H](O)[C@H](O)[C@H]3O)c(CCC(=O)O[C@@H]3O[C@H](C(=O)[O-])[C@@H](O)[C@H](O)[C@H]3O)c2C)NC1=O
- H2O [water]: CHEBI:15377; formula H2O, charge 0; SMILES O
Right side:
- (4Z,15Z)-bilirubin IXalpha C8-beta-D-glucuronoside [(4Z,15Z)-bilirubin IXα C8-β-D-glucuronoside(2−)]: CHEBI:229704; formula C39H42N4O12, charge -2; SMILES C=CC1=C(C)/C(=C/c2[nH]c(Cc3[nH]c(/C=C4\NC(=O)C(C)=C4C=C)c(C)c3CCC(=O)O[C@@H]3O[C@H](C(=O)[O-])[C@@H](O)[C@H](O)[C@H]3O)c(CCC(=O)[O-])c2C)NC1=O
- D-glucuronate [D-glucopyranuronate]: CHEBI:58720; formula C6H9O7, charge -1; SMILES O=C([O-])[C@H]1OC(O)[C@H](O)[C@@H](O)[C@@H]1O
- H(+) [hydron]: CHEBI:15378; formula H, charge 1; SMILES [H+]
Reaction SMILES (left to right): C=CC1=C(C)/C(=C/C2=C(C)C(CCC(=O)O[C@@H]3O[C@H](C(=O)[O-])[C@@H](O)[C@H](O)[C@H]3O)=C(CC3=C(CCC(=O)O[C@@H]4O[C@H](C(=O)[O-])[C@@H](O)[C@H](O)[C@H]4O)C(C)=C(/C=C4\NC(=O)C(C)=C4C=C)N3)N2)NC1=O.[H]O[H]>>C=CC1=C(C)/C(=C/C2=C(C)C(CCC(=O)[O-])=C(CC3=C(CCC(=O)O[C@@H]4O[C@H](C(=O)[O-])[C@@H](O)[C@H](O)[C@H]4O)C(C)=C(/C=C4\NC(=O)C(C)=C4C=C)N3)N2)NC1=O.O=C([O-])[C@H]1OC(O)[C@H](O)[C@@H](O)[C@@H]1O.[H+]
Status: approved, chemically balanced.

Literature: PMID:8845801, PMID:3100303
